NDUFA11 (Homo sapiens): relations recorded in Comparative Toxicogenomics Database
This database curates links between chemicals and genes. Its gene-to-gene pairs are inferred by rule, often only because both genes are linked to the same chemical, so the cited papers may not show a direct effect.

NDUFA11 has its state changed by AQP7 [PMID 11972053, 32406909]; AQP9 [PMID 11972053, 19341753, 32406909]; AS3MT [PMID 28537708, 32406909]; CTSL [PMID 23968587, 32406909]; GSTO1 [PMID 16930657, 32406909]; PNP [PMID 12928150, 19248796, 32406909]; SLCO1B1 [PMID 16479312, 32406909].
NDUFA11 is affected by acrylamide [PMID 32763439]; arsenite(3-) [PMID 32406909]; atrazine [PMID 22378314]; bisphenol A [PMID 30903817]; butan-1-ol [PMID 29432896]; chloropicrin [PMID 26352163]; cyclosporin A [PMID 25562108]; doxorubicin [PMID 29803840]; lipopolysaccharide [PMID 31059760]; paracetamol [PMID 31059760]; temozolomide [PMID 31758290]; thapsigargin [PMID 22378314]; tris(2-butoxyethyl) phosphate [PMID 29024780]; tunicamycin [PMID 22378314]; valproic acid [PMID 23179753].
NDUFA11 is in a complex with G3BP1.